FIGLA (folliculogenesis specific bHLH transcription factor)
Homo sapiens, CollecTRI

Content: signed transcription factor to target gene interactions collected from curated and text-mined resources

Targets with no sign in the literature, counted as activated by default (6):
- MIR212 (microRNA 212): ExTRI; PMID 24086699
- ZP2 (zona pellucida glycoprotein 2): ExTRI, GEREDB; PMID 12468641, 15044608
- FIGLA (folliculogenesis specific bHLH transcription factor): ExTRI; PMID 22213070
- ZP3 (zona pellucida glycoprotein 3): ExTRI, GEREDB; PMID 12468641, 14579378
- ZP1 (zona pellucida glycoprotein 1): GEREDB; PMID 12468641
- TCF3 (transcription factor 3): TRRUST; PMID 18499083
